# Glycerol-3-phosphate dehydrogenase [NAD+], cytoplasmic (gene GPD1, UniProt Q5EA88, BMDBP00931) (part 17 of 47)

Organism: Bos taurus

## Pathways
De Novo Triacylglycerol Biosynthesis TG(10:0/22:0/a-25:0) (SMP0108732); De Novo Triacylglycerol Biosynthesis TG(10:0/22:0/i-12:0) (SMP0108733); De Novo Triacylglycerol Biosynthesis TG(10:0/22:0/i-13:0) (SMP0108734); De Novo Triacylglycerol Biosynthesis TG(10:0/22:0/i-14:0) (SMP0108735); De Novo Triacylglycerol Biosynthesis TG(10:0/22:0/i-15:0) (SMP0108736); De Novo Triacylglycerol Biosynthesis TG(10:0/22:0/i-16:0) (SMP0108737); De Novo Triacylglycerol Biosynthesis TG(10:0/22:0/i-17:0) (SMP0108738); De Novo Triacylglycerol Biosynthesis TG(10:0/22:0/i-18:0) (SMP0108739); De Novo Triacylglycerol Biosynthesis TG(10:0/22:0/i-19:0) (SMP0108740); De Novo Triacylglycerol Biosynthesis TG(10:0/22:0/i-20:0) (SMP0108741); De Novo Triacylglycerol Biosynthesis TG(10:0/22:0/i-21:0) (SMP0108742); De Novo Triacylglycerol Biosynthesis TG(10:0/22:0/i-22:0) (SMP0108743); De Novo Triacylglycerol Biosynthesis TG(10:0/22:0/i-24:0) (SMP0108744); De Novo Triacylglycerol Biosynthesis TG(10:0/8:0/17:0) (SMP0108457); De Novo Triacylglycerol Biosynthesis TG(10:0/8:0/8:0) (SMP0108519); De Novo Triacylglycerol Biosynthesis TG(10:0/8:0/a-13:0) (SMP0108745); De Novo Triacylglycerol Biosynthesis TG(10:0/8:0/a-15:0) (SMP0108746); De Novo Triacylglycerol Biosynthesis TG(10:0/8:0/a-17:0) (SMP0108747); De Novo Triacylglycerol Biosynthesis TG(10:0/8:0/a-21:0) (SMP0108748); De Novo Triacylglycerol Biosynthesis TG(10:0/8:0/a-25:0) (SMP0108749); De Novo Triacylglycerol Biosynthesis TG(10:0/8:0/i-12:0) (SMP0108750); De Novo Triacylglycerol Biosynthesis TG(10:0/8:0/i-13:0) (SMP0108751); De Novo Triacylglycerol Biosynthesis TG(10:0/8:0/i-14:0) (SMP0108752); De Novo Triacylglycerol Biosynthesis TG(10:0/8:0/i-15:0) (SMP0108753); De Novo Triacylglycerol Biosynthesis TG(10:0/8:0/i-16:0) (SMP0108754); De Novo Triacylglycerol Biosynthesis TG(10:0/8:0/i-17:0) (SMP0108755); De Novo Triacylglycerol Biosynthesis TG(10:0/8:0/i-18:0) (SMP0108756); De Novo Triacylglycerol Biosynthesis TG(10:0/8:0/i-19:0) (SMP0108757); De Novo Triacylglycerol Biosynthesis TG(10:0/8:0/i-20:0) (SMP0108759); De Novo Triacylglycerol Biosynthesis TG(10:0/8:0/i-21:0) (SMP0111848); De Novo Triacylglycerol Biosynthesis TG(10:0/8:0/i-22:0) (SMP0108761); De Novo Triacylglycerol Biosynthesis TG(10:0/8:0/i-24:0) (SMP0108763); De Novo Triacylglycerol Biosynthesis TG(10:0/a-13:0/a-13:0) (SMP0108765); De Novo Triacylglycerol Biosynthesis TG(10:0/a-13:0/a-15:0) (SMP0108767); De Novo Triacylglycerol Biosynthesis TG(10:0/a-13:0/a-17:0) (SMP0108768); De Novo Triacylglycerol Biosynthesis TG(10:0/a-13:0/a-21:0) (SMP0108770); De Novo Triacylglycerol Biosynthesis TG(10:0/a-13:0/a-25:0) (SMP0108772); De Novo Triacylglycerol Biosynthesis TG(10:0/a-13:0/i-12:0) (SMP0108774); De Novo Triacylglycerol Biosynthesis TG(10:0/a-13:0/i-13:0) (SMP0108775); De Novo Triacylglycerol Biosynthesis TG(10:0/a-13:0/i-14:0) (SMP0108777); De Novo Triacylglycerol Biosynthesis TG(10:0/a-13:0/i-15:0) (SMP0108778); De Novo Triacylglycerol Biosynthesis TG(10:0/a-13:0/i-16:0) (SMP0108779); De Novo Triacylglycerol Biosynthesis TG(10:0/a-13:0/i-17:0) (SMP0108780); De Novo Triacylglycerol Biosynthesis TG(10:0/a-13:0/i-18:0) (SMP0108781); De Novo Triacylglycerol Biosynthesis TG(10:0/a-13:0/i-19:0) (SMP0108782); De Novo Triacylglycerol Biosynthesis TG(10:0/a-13:0/i-20:0) (SMP0108783); De Novo Triacylglycerol Biosynthesis TG(10:0/a-13:0/i-21:0) (SMP0108784); De Novo Triacylglycerol Biosynthesis TG(10:0/a-13:0/i-22:0) (SMP0108785); De Novo Triacylglycerol Biosynthesis TG(10:0/a-13:0/i-24:0) (SMP0108786); De Novo Triacylglycerol Biosynthesis TG(10:0/a-15:0/a-15:0) (SMP0108787); De Novo Triacylglycerol Biosynthesis TG(10:0/a-15:0/a-17:0) (SMP0108788); De Novo Triacylglycerol Biosynthesis TG(10:0/a-15:0/a-21:0) (SMP0108789); De Novo Triacylglycerol Biosynthesis TG(10:0/a-15:0/a-25:0) (SMP0108790); De Novo Triacylglycerol Biosynthesis TG(10:0/a-15:0/i-12:0) (SMP0108791); De Novo Triacylglycerol Biosynthesis TG(10:0/a-15:0/i-13:0) (SMP0108792); De Novo Triacylglycerol Biosynthesis TG(10:0/a-15:0/i-14:0) (SMP0108793); De Novo Triacylglycerol Biosynthesis TG(10:0/a-15:0/i-15:0) (SMP0108794); De Novo Triacylglycerol Biosynthesis TG(10:0/a-15:0/i-16:0) (SMP0108795); De Novo Triacylglycerol Biosynthesis TG(10:0/a-15:0/i-17:0) (SMP0108796); De Novo Triacylglycerol Biosynthesis TG(10:0/a-15:0/i-18:0) (SMP0108797); De Novo Triacylglycerol Biosynthesis TG(10:0/a-15:0/i-19:0) (SMP0108798); De Novo Triacylglycerol Biosynthesis TG(10:0/a-15:0/i-20:0) (SMP0108799); De Novo Triacylglycerol Biosynthesis TG(10:0/a-15:0/i-21:0) (SMP0108800); De Novo Triacylglycerol Biosynthesis TG(10:0/a-15:0/i-22:0) (SMP0108801); De Novo Triacylglycerol Biosynthesis TG(10:0/a-15:0/i-24:0) (SMP0108802); De Novo Triacylglycerol Biosynthesis TG(10:0/a-17:0/a-17:0) (SMP0108803); De Novo Triacylglycerol Biosynthesis TG(10:0/a-17:0/a-21:0) (SMP0108804); De Novo Triacylglycerol Biosynthesis TG(10:0/a-17:0/a-25:0) (SMP0108805); De Novo Triacylglycerol Biosynthesis TG(10:0/a-17:0/i-12:0) (SMP0108806); De Novo Triacylglycerol Biosynthesis TG(10:0/a-17:0/i-13:0) (SMP0108807); De Novo Triacylglycerol Biosynthesis TG(10:0/a-17:0/i-14:0) (SMP0108808); De Novo Triacylglycerol Biosynthesis TG(10:0/a-17:0/i-15:0) (SMP0108809); De Novo Triacylglycerol Biosynthesis TG(10:0/a-17:0/i-16:0) (SMP0108810); De Novo Triacylglycerol Biosynthesis TG(10:0/a-17:0/i-17:0) (SMP0108811); De Novo Triacylglycerol Biosynthesis TG(10:0/a-17:0/i-18:0) (SMP0108812); De Novo Triacylglycerol Biosynthesis TG(10:0/a-17:0/i-19:0) (SMP0108813); De Novo Triacylglycerol Biosynthesis TG(10:0/a-17:0/i-20:0) (SMP0108814); De Novo Triacylglycerol Biosynthesis TG(10:0/a-17:0/i-21:0) (SMP0108815); De Novo Triacylglycerol Biosynthesis TG(10:0/a-17:0/i-22:0) (SMP0108816); De Novo Triacylglycerol Biosynthesis TG(10:0/a-17:0/i-24:0) (SMP0108817); De Novo Triacylglycerol Biosynthesis TG(10:0/a-21:0/a-21:0) (SMP0108818); De Novo Triacylglycerol Biosynthesis TG(10:0/a-21:0/a-25:0) (SMP0108819); De Novo Triacylglycerol Biosynthesis TG(10:0/a-21:0/i-12:0) (SMP0108820); De Novo Triacylglycerol Biosynthesis TG(10:0/a-21:0/i-13:0) (SMP0108821); De Novo Triacylglycerol Biosynthesis TG(10:0/a-21:0/i-14:0) (SMP0108822); De Novo Triacylglycerol Biosynthesis TG(10:0/a-21:0/i-15:0) (SMP0108823); De Novo Triacylglycerol Biosynthesis TG(10:0/a-21:0/i-16:0) (SMP0108824); De Novo Triacylglycerol Biosynthesis TG(10:0/a-21:0/i-17:0) (SMP0108825); De Novo Triacylglycerol Biosynthesis TG(10:0/a-21:0/i-18:0) (SMP0108826); De Novo Triacylglycerol Biosynthesis TG(10:0/a-21:0/i-19:0) (SMP0108827); De Novo Triacylglycerol Biosynthesis TG(10:0/a-21:0/i-20:0) (SMP0108828); De Novo Triacylglycerol Biosynthesis TG(10:0/a-21:0/i-21:0) (SMP0108829); De Novo Triacylglycerol Biosynthesis TG(10:0/a-21:0/i-22:0) (SMP0108830); De Novo Triacylglycerol Biosynthesis TG(10:0/a-21:0/i-24:0) (SMP0108831); De Novo Triacylglycerol Biosynthesis TG(10:0/a-25:0/i-12:0) (SMP0108832); De Novo Triacylglycerol Biosynthesis TG(10:0/a-25:0/i-13:0) (SMP0108833); De Novo Triacylglycerol Biosynthesis TG(10:0/a-25:0/i-14:0) (SMP0108834); De Novo Triacylglycerol Biosynthesis TG(10:0/a-25:0/i-15:0) (SMP0108835); De Novo Triacylglycerol Biosynthesis TG(10:0/a-25:0/i-16:0) (SMP0108836); De Novo Triacylglycerol Biosynthesis TG(10:0/a-25:0/i-17:0) (SMP0108837); De Novo Triacylglycerol Biosynthesis TG(10:0/a-25:0/i-18:0) (SMP0108838); De Novo Triacylglycerol Biosynthesis TG(10:0/a-25:0/i-19:0) (SMP0108839); De Novo Triacylglycerol Biosynthesis TG(10:0/a-25:0/i-20:0) (SMP0108840); De Novo Triacylglycerol Biosynthesis TG(10:0/i-12:0/i-12:0) (SMP0108841); De Novo Triacylglycerol Biosynthesis TG(10:0/i-12:0/i-13:0) (SMP0108842); De Novo Triacylglycerol Biosynthesis TG(10:0/i-12:0/i-14:0) (SMP0108843); De Novo Triacylglycerol Biosynthesis TG(10:0/i-12:0/i-15:0) (SMP0108844); De Novo Triacylglycerol Biosynthesis TG(10:0/i-12:0/i-16:0) (SMP0108845); De Novo Triacylglycerol Biosynthesis TG(10:0/i-12:0/i-17:0) (SMP0108846); De Novo Triacylglycerol Biosynthesis TG(10:0/i-12:0/i-18:0) (SMP0108847); De Novo Triacylglycerol Biosynthesis TG(10:0/i-12:0/i-19:0) (SMP0108848); De Novo Triacylglycerol Biosynthesis TG(10:0/i-12:0/i-20:0) (SMP0108849); De Novo Triacylglycerol Biosynthesis TG(10:0/i-12:0/i-21:0) (SMP0108850); De Novo Triacylglycerol Biosynthesis TG(10:0/i-12:0/i-22:0) (SMP0108851); De Novo Triacylglycerol Biosynthesis TG(10:0/i-12:0/i-24:0) (SMP0108852); De Novo Triacylglycerol Biosynthesis TG(10:0/i-13:0/i-13:0) (SMP0108853); De Novo Triacylglycerol Biosynthesis TG(10:0/i-13:0/i-14:0) (SMP0108854); De Novo Triacylglycerol Biosynthesis TG(10:0/i-13:0/i-15:0) (SMP0108855); De Novo Triacylglycerol Biosynthesis TG(10:0/i-13:0/i-16:0) (SMP0108856); De Novo Triacylglycerol Biosynthesis TG(10:0/i-13:0/i-17:0) (SMP0108857); De Novo Triacylglycerol Biosynthesis TG(10:0/i-13:0/i-18:0) (SMP0108858); De Novo Triacylglycerol Biosynthesis TG(10:0/i-13:0/i-19:0) (SMP0108859); De Novo Triacylglycerol Biosynthesis TG(10:0/i-13:0/i-20:0) (SMP0108860); De Novo Triacylglycerol Biosynthesis TG(10:0/i-13:0/i-21:0) (SMP0108861); De Novo Triacylglycerol Biosynthesis TG(10:0/i-13:0/i-22:0) (SMP0108862); De Novo Triacylglycerol Biosynthesis TG(10:0/i-13:0/i-24:0) (SMP0108863); De Novo Triacylglycerol Biosynthesis TG(10:0/i-14:0/i-14:0) (SMP0108864); De Novo Triacylglycerol Biosynthesis TG(10:0/i-14:0/i-15:0) (SMP0108865); De Novo Triacylglycerol Biosynthesis TG(10:0/i-14:0/i-16:0) (SMP0108866); De Novo Triacylglycerol Biosynthesis TG(10:0/i-14:0/i-17:0) (SMP0108867); De Novo Triacylglycerol Biosynthesis TG(10:0/i-14:0/i-18:0) (SMP0108868); De Novo Triacylglycerol Biosynthesis TG(10:0/i-14:0/i-19:0) (SMP0108869); De Novo Triacylglycerol Biosynthesis TG(10:0/i-14:0/i-20:0) (SMP0108870); De Novo Triacylglycerol Biosynthesis TG(10:0/i-14:0/i-21:0) (SMP0108871); De Novo Triacylglycerol Biosynthesis TG(10:0/i-14:0/i-22:0) (SMP0108872); De Novo Triacylglycerol Biosynthesis TG(10:0/i-14:0/i-24:0) (SMP0108873); De Novo Triacylglycerol Biosynthesis TG(10:0/i-15:0/i-15:0) (SMP0108874); De Novo Triacylglycerol Biosynthesis TG(10:0/i-15:0/i-16:0) (SMP0108875); De Novo Triacylglycerol Biosynthesis TG(10:0/i-15:0/i-17:0) (SMP0108876); De Novo Triacylglycerol Biosynthesis TG(10:0/i-15:0/i-18:0) (SMP0108877); De Novo Triacylglycerol Biosynthesis TG(10:0/i-15:0/i-19:0) (SMP0108878); De Novo Triacylglycerol Biosynthesis TG(10:0/i-15:0/i-20:0) (SMP0108879); De Novo Triacylglycerol Biosynthesis TG(10:0/i-15:0/i-21:0) (SMP0108880); De Novo Triacylglycerol Biosynthesis TG(10:0/i-15:0/i-22:0) (SMP0108881); De Novo Triacylglycerol Biosynthesis TG(10:0/i-15:0/i-24:0) (SMP0108882); De Novo Triacylglycerol Biosynthesis TG(10:0/i-16:0/i-16:0) (SMP0108883); De Novo Triacylglycerol Biosynthesis TG(10:0/i-16:0/i-17:0) (SMP0108884); De Novo Triacylglycerol Biosynthesis TG(10:0/i-16:0/i-18:0) (SMP0108885); De Novo Triacylglycerol Biosynthesis TG(10:0/i-16:0/i-19:0) (SMP0108886); De Novo Triacylglycerol Biosynthesis TG(10:0/i-16:0/i-20:0) (SMP0108887); De Novo Triacylglycerol Biosynthesis TG(10:0/i-16:0/i-21:0) (SMP0108888); De Novo Triacylglycerol Biosynthesis TG(10:0/i-16:0/i-22:0) (SMP0108889); De Novo Triacylglycerol Biosynthesis TG(10:0/i-16:0/i-24:0) (SMP0108890); De Novo Triacylglycerol Biosynthesis TG(10:0/i-17:0/i-17:0) (SMP0108891); De Novo Triacylglycerol Biosynthesis TG(10:0/i-17:0/i-18:0) (SMP0108892); De Novo Triacylglycerol Biosynthesis TG(10:0/i-17:0/i-19:0) (SMP0108893); De Novo Triacylglycerol Biosynthesis TG(10:0/i-17:0/i-20:0) (SMP0108894); De Novo Triacylglycerol Biosynthesis TG(10:0/i-17:0/i-21:0) (SMP0108895); De Novo Triacylglycerol Biosynthesis TG(10:0/i-17:0/i-22:0) (SMP0108896); De Novo Triacylglycerol Biosynthesis TG(10:0/i-17:0/i-24:0) (SMP0108897); De Novo Triacylglycerol Biosynthesis TG(10:0/i-18:0/i-18:0) (SMP0108898); De Novo Triacylglycerol Biosynthesis TG(10:0/i-18:0/i-19:0) (SMP0108899); De Novo Triacylglycerol Biosynthesis TG(10:0/i-18:0/i-20:0) (SMP0108900); De Novo Triacylglycerol Biosynthesis TG(10:0/i-18:0/i-21:0) (SMP0108901); De Novo Triacylglycerol Biosynthesis TG(10:0/i-18:0/i-22:0) (SMP0108902); De Novo Triacylglycerol Biosynthesis TG(10:0/i-18:0/i-24:0) (SMP0108903); De Novo Triacylglycerol Biosynthesis TG(10:0/i-19:0/i-19:0) (SMP0108904); De Novo Triacylglycerol Biosynthesis TG(10:0/i-19:0/i-20:0) (SMP0108905); De Novo Triacylglycerol Biosynthesis TG(10:0/i-19:0/i-21:0) (SMP0108906); De Novo Triacylglycerol Biosynthesis TG(10:0/i-19:0/i-22:0) (SMP0108907); De Novo Triacylglycerol Biosynthesis TG(10:0/i-19:0/i-24:0) (SMP0108908); De Novo Triacylglycerol Biosynthesis TG(10:0/i-20:0/i-20:0) (SMP0108909); De Novo Triacylglycerol Biosynthesis TG(10:0/i-20:0/i-21:0) (SMP0108910); De Novo Triacylglycerol Biosynthesis TG(10:0/i-20:0/i-22:0) (SMP0108911); De Novo Triacylglycerol Biosynthesis TG(10:0/i-20:0/i-24:0) (SMP0108912); De Novo Triacylglycerol Biosynthesis TG(10:0/i-21:0/a-25:0) (SMP0108913); De Novo Triacylglycerol Biosynthesis TG(10:0/i-21:0/i-21:0) (SMP0108914); De Novo Triacylglycerol Biosynthesis TG(10:0/i-21:0/i-22:0) (SMP0108915); De Novo Triacylglycerol Biosynthesis TG(10:0/i-21:0/i-24:0) (SMP0108916); De Novo Triacylglycerol Biosynthesis TG(10:0/i-22:0/a-25:0) (SMP0108917); De Novo Triacylglycerol Biosynthesis TG(10:0/i-22:0/i-22:0) (SMP0108918); De Novo Triacylglycerol Biosynthesis TG(10:0/i-22:0/i-24:0) (SMP0108919); De Novo Triacylglycerol Biosynthesis TG(10:0/i-24:0/a-25:0) (SMP0108920); De Novo Triacylglycerol Biosynthesis TG(10:0/i-24:0/i-24:0) (SMP0108921); De Novo Triacylglycerol Biosynthesis TG(12:0/12:0/12:0) (SMP0108243); De Novo Triacylglycerol Biosynthesis TG(14:0/14:0/14:0) (SMP0072652); De Novo Triacylglycerol Biosynthesis TG(14:0/14:0/14:1(9Z)) (SMP0072653); De Novo Triacylglycerol Biosynthesis TG(14:0/14:0/15:0) (SMP0072654); De Novo Triacylglycerol Biosynthesis TG(14:0/14:0/16:0) (SMP0072655); De Novo Triacylglycerol Biosynthesis TG(14:0/14:0/16:1(9Z)) (SMP0072656); De Novo Triacylglycerol Biosynthesis TG(14:0/14:0/18:0) (SMP0072657); De Novo Triacylglycerol Biosynthesis TG(14:0/14:0/18:1(11Z)) (SMP0072658); De Novo Triacylglycerol Biosynthesis TG(14:0/14:0/18:1(9Z)) (SMP0072659); De Novo Triacylglycerol Biosynthesis TG(14:0/14:0/18:2(9Z,12Z)) (SMP0072660); De Novo Triacylglycerol Biosynthesis TG(14:0/14:0/18:3(6Z,9Z,12Z)) (SMP0072661); De Novo Triacylglycerol Biosynthesis TG(14:0/14:0/18:3(9Z,12Z,15Z)) (SMP0072662); De Novo Triacylglycerol Biosynthesis TG(14:0/14:0/18:4(6Z,9Z,12Z,15Z)) (SMP0072663); De Novo Triacylglycerol Biosynthesis TG(14:0/14:0/20:0) (SMP0072664); De Novo Triacylglycerol Biosynthesis TG(14:0/14:0/20:1(11Z)) (SMP0072665); De Novo Triacylglycerol Biosynthesis TG(14:0/14:0/20:2(11Z,14Z)) (SMP0072666); De Novo Triacylglycerol Biosynthesis TG(14:0/14:0/20:3(5Z,8Z,11Z)) (SMP0072667); De Novo Triacylglycerol Biosynthesis TG(14:0/14:0/20:3(8Z,11Z,14Z)) (SMP0072668); De Novo Triacylglycerol Biosynthesis TG(14:0/14:0/20:4(5Z,8Z,11Z,14Z)) (SMP0072669); De Novo Triacylglycerol Biosynthesis TG(14:0/14:0/20:4(8Z,11Z,14Z,17Z)) (SMP0072670); De Novo Triacylglycerol Biosynthesis TG(14:0/14:0/20:5(5Z,8Z,11Z,14Z,17Z)) (SMP0072671); De Novo Triacylglycerol Biosynthesis TG(14:0/14:0/22:0) (SMP0072672); De Novo Triacylglycerol Biosynthesis TG(14:0/14:0/22:1(13Z)) (SMP0072673); De Novo Triacylglycerol Biosynthesis TG(14:0/14:0/22:2(13Z,16Z)) (SMP0072674); De Novo Triacylglycerol Biosynthesis TG(14:0/14:0/22:4(7Z,10Z,13Z,16Z)) (SMP0072675); De Novo Triacylglycerol Biosynthesis TG(14:0/14:0/22:5(4Z,7Z,10Z,13Z,16Z)) (SMP0072676); De Novo Triacylglycerol Biosynthesis TG(14:0/14:0/22:5(7Z,10Z,13Z,16Z,19Z)) (SMP0072677); De Novo Triacylglycerol Biosynthesis TG(14:0/14:0/22:6(4Z,7Z,10Z,13Z,16Z,19Z)) (SMP0072678); De Novo Triacylglycerol Biosynthesis TG(14:0/14:0/24:0) (SMP0072679); De Novo Triacylglycerol Biosynthesis TG(14:0/14:0/24:1(15Z)) (SMP0072680); De Novo Triacylglycerol Biosynthesis TG(14:0/14:1(9Z)/14:1(9Z)) (SMP0072681); De Novo Triacylglycerol Biosynthesis TG(14:0/14:1(9Z)/15:0) (SMP0072682); De Novo Triacylglycerol Biosynthesis TG(14:0/14:1(9Z)/16:0) (SMP0072683); De Novo Triacylglycerol Biosynthesis TG(14:0/14:1(9Z)/16:1(9Z)) (SMP0072684); De Novo Triacylglycerol Biosynthesis TG(14:0/14:1(9Z)/18:0) (SMP0072685); De Novo Triacylglycerol Biosynthesis TG(14:0/14:1(9Z)/18:1(11Z)) (SMP0072686); De Novo Triacylglycerol Biosynthesis TG(14:0/14:1(9Z)/18:1(9Z)) (SMP0072687); De Novo Triacylglycerol Biosynthesis TG(14:0/14:1(9Z)/18:2(9Z,12Z)) (SMP0072688); De Novo Triacylglycerol Biosynthesis TG(14:0/14:1(9Z)/18:3(6Z,9Z,12Z)) (SMP0072689); De Novo Triacylglycerol Biosynthesis TG(14:0/14:1(9Z)/18:3(9Z,12Z,15Z)) (SMP0072690); De Novo Triacylglycerol Biosynthesis TG(14:0/14:1(9Z)/18:4(6Z,9Z,12Z,15Z)) (SMP0072691); De Novo Triacylglycerol Biosynthesis TG(14:0/14:1(9Z)/20:0) (SMP0072692); De Novo Triacylglycerol Biosynthesis TG(14:0/14:1(9Z)/20:1(11Z)) (SMP0072693); De Novo Triacylglycerol Biosynthesis TG(14:0/14:1(9Z)/20:2(11Z,14Z)) (SMP0072694); De Novo Triacylglycerol Biosynthesis TG(14:0/14:1(9Z)/20:3(5Z,8Z,11Z)) (SMP0072695); De Novo Triacylglycerol Biosynthesis TG(14:0/14:1(9Z)/20:3(8Z,11Z,14Z)) (SMP0072696); De Novo Triacylglycerol Biosynthesis TG(14:0/14:1(9Z)/20:4(5Z,8Z,11Z,14Z)) (SMP0072697); De Novo Triacylglycerol Biosynthesis TG(14:0/14:1(9Z)/20:4(8Z,11Z,14Z,17Z)) (SMP0072698); De Novo Triacylglycerol Biosynthesis TG(14:0/14:1(9Z)/20:5(5Z,8Z,11Z,14Z,17Z)) (SMP0072699); De Novo Triacylglycerol Biosynthesis TG(14:0/14:1(9Z)/22:0) (SMP0072700); De Novo Triacylglycerol Biosynthesis TG(14:0/14:1(9Z)/22:1(13Z)) (SMP0072701); De Novo Triacylglycerol Biosynthesis TG(14:0/14:1(9Z)/22:2(13Z,16Z)) (SMP0072702); De Novo Triacylglycerol Biosynthesis TG(14:0/14:1(9Z)/22:4(7Z,10Z,13Z,16Z)) (SMP0072703); De Novo Triacylglycerol Biosynthesis TG(14:0/14:1(9Z)/22:5(4Z,7Z,10Z,13Z,16Z)) (SMP0072704); De Novo Triacylglycerol Biosynthesis TG(14:0/14:1(9Z)/22:5(7Z,10Z,13Z,16Z,19Z)) (SMP0072705); De Novo Triacylglycerol Biosynthesis TG(14:0/14:1(9Z)/22:6(4Z,7Z,10Z,13Z,16Z,19Z)) (SMP0072706); De Novo Triacylglycerol Biosynthesis TG(14:0/14:1(9Z)/24:0) (SMP0072707); De Novo Triacylglycerol Biosynthesis TG(14:0/14:1(9Z)/24:1(15Z)) (SMP0072708); De Novo Triacylglycerol Biosynthesis TG(14:0/15:0/15:0) (SMP0072709); De Novo Triacylglycerol Biosynthesis TG(14:0/15:0/16:0) (SMP0072710); De Novo Triacylglycerol Biosynthesis TG(14:0/15:0/16:1(9Z)) (SMP0072711); De Novo Triacylglycerol Biosynthesis TG(14:0/15:0/18:0) (SMP0072712); De Novo Triacylglycerol Biosynthesis TG(14:0/15:0/18:1(11Z)) (SMP0072713); De Novo Triacylglycerol Biosynthesis TG(14:0/15:0/18:1(9Z)) (SMP0072714); De Novo Triacylglycerol Biosynthesis TG(14:0/15:0/18:2(9Z,12Z)) (SMP0072715); De Novo Triacylglycerol Biosynthesis TG(14:0/15:0/18:3(6Z,9Z,12Z)) (SMP0072716); De Novo Triacylglycerol Biosynthesis TG(14:0/15:0/18:3(9Z,12Z,15Z)) (SMP0072717); De Novo Triacylglycerol Biosynthesis TG(14:0/15:0/18:4(6Z,9Z,12Z,15Z)) (SMP0072718); De Novo Triacylglycerol Biosynthesis TG(14:0/15:0/20:0) (SMP0072719); De Novo Triacylglycerol Biosynthesis TG(14:0/15:0/20:1(11Z)) (SMP0072720); De Novo Triacylglycerol Biosynthesis TG(14:0/15:0/20:2(11Z,14Z)) (SMP0072721); De Novo Triacylglycerol Biosynthesis TG(14:0/15:0/20:3(5Z,8Z,11Z)) (SMP0072722); De Novo Triacylglycerol Biosynthesis TG(14:0/15:0/20:3(8Z,11Z,14Z)) (SMP0072723); De Novo Triacylglycerol Biosynthesis TG(14:0/15:0/20:4(5Z,8Z,11Z,14Z)) (SMP0072724); De Novo Triacylglycerol Biosynthesis TG(14:0/15:0/20:4(8Z,11Z,14Z,17Z)) (SMP0072725); De Novo Triacylglycerol Biosynthesis TG(14:0/15:0/20:5(5Z,8Z,11Z,14Z,17Z)) (SMP0072726); De Novo Triacylglycerol Biosynthesis TG(14:0/15:0/22:0) (SMP0072727); De Novo Triacylglycerol Biosynthesis TG(14:0/15:0/22:1(13Z)) (SMP0072728); De Novo Triacylglycerol Biosynthesis TG(14:0/15:0/22:2(13Z,16Z)) (SMP0072729); De Novo Triacylglycerol Biosynthesis TG(14:0/15:0/22:4(7Z,10Z,13Z,16Z)) (SMP0072730); De Novo Triacylglycerol Biosynthesis TG(14:0/15:0/22:5(4Z,7Z,10Z,13Z,16Z)) (SMP0072731); De Novo Triacylglycerol Biosynthesis TG(14:0/15:0/22:5(7Z,10Z,13Z,16Z,19Z)) (SMP0072732); De Novo Triacylglycerol Biosynthesis TG(14:0/15:0/22:6(4Z,7Z,10Z,13Z,16Z,19Z)) (SMP0072733); De Novo Triacylglycerol Biosynthesis TG(14:0/15:0/24:0) (SMP0072734); De Novo Triacylglycerol Biosynthesis TG(14:0/15:0/24:1(15Z)) (SMP0072735); De Novo Triacylglycerol Biosynthesis TG(14:0/16:0/16:0) (SMP0072736); De Novo Triacylglycerol Biosynthesis TG(14:0/16:0/16:1(9Z)) (SMP0072737); De Novo Triacylglycerol Biosynthesis TG(14:0/16:0/18:0) (SMP0072738); De Novo Triacylglycerol Biosynthesis TG(14:0/16:0/18:1(11Z)) (SMP0072739); De Novo Triacylglycerol Biosynthesis TG(14:0/16:0/18:1(9Z)) (SMP0072740); De Novo Triacylglycerol Biosynthesis TG(14:0/16:0/18:2(9Z,12Z)) (SMP0072741); De Novo Triacylglycerol Biosynthesis TG(14:0/16:0/18:3(6Z,9Z,12Z)) (SMP0072742); De Novo Triacylglycerol Biosynthesis TG(14:0/16:0/18:3(9Z,12Z,15Z)) (SMP0072743); De Novo Triacylglycerol Biosynthesis TG(14:0/16:0/18:4(6Z,9Z,12Z,15Z)) (SMP0072744); De Novo Triacylglycerol Biosynthesis TG(14:0/16:0/20:0) (SMP0072745); De Novo Triacylglycerol Biosynthesis TG(14:0/16:0/20:1(11Z)) (SMP0072746)